3beta-Hydroxypregn-5-ene
KEGG compound C14482
Also called: 5-Pregnen-3beta-ol

[Properties]
* Formula: C21H34O
* Exact mass: 302.261
* Mol weight: 302.4941

[Cross-references]
* CAS: 2862-58-0
* PubChem: 17395482
* ChEBI: 34356
* NIKKAJI: J143.194C
